Organism: Homo sapiens
Assembly: Heteropentamer

Components:
CHRNB4 (Neuronal acetylcholine receptor subunit beta-4, UniProt P30926), 3 copies
CHRNA6 (Neuronal acetylcholine receptor subunit alpha-6, UniProt Q15825), 2 copies

Ligands: CHEBI:15355; CHEBI:18723
Rhea reactions: RHEA:34963, RHEA:29463, RHEA:29671
PDB structures: 8ZRN, 8ZRP
EMDB maps: EMD-60401
Evidence: physical interaction evidence used in manual assertion (ECO:0000353); emdb:EMD-60400
References: PMID 11044728, PMID 40175361

Complex: Neuronal nicotinic acetylcholine receptor complex, alpha6-beta4
Complex Portal accession: CPX-26532
Also called: Neuronal nicotinic acetylcholine-gated ion channel complex; Neuronal acetylcholine receptor; alpha6-beta4; Neuronal nicotinic acetylcholine-gated receptor-channel complex

Ligand-gated ion channel receptor complex that is sensitive to endogenous achetylcholine and exogenous nicotinic agents. Ligand binding causes a conformational change of the receptor resulting in the formation of a pore that is permeable to Na+ and/or Ca2+ (inward) and K+ (outward) thereby depolarising the neuron. Mediates fast, short-lived synaptic transmission of neurotransmitters. Found in the sensory neurons of dorsal root ganglia, agonists such as nicotine (CHEBI:18723) and its synthetic derivative, tebanicline (CHEBI:234304) act as effective analgesics to modulation pain.

Properties: Electrostatic interactions at Glu155 (CHRNA6)-Arg83(CHRNB4) and Asp152(CHRNA6)-Arg83(CHRNB4) is thought to play a pivotal role in complex assembly. The complex possesses five interfaces, two CHRNA6:CHRNB4 interfaces, two CHRNB4:CHRNA6 interfaces and one CHRNB4:CHRNB4 interface. The nicotine binding pocket, formed by residues from six loops, lies at the CHRNA6:CHRNB4 interface. A rearranged sequence of aromatic residues at the other two interfaces is thought to be responsible for the lack of their ligand binding. Tebanicline occupies the orthosteric sites in the extracellular domain of the complex.

Gene Ontology: acetylcholine-gated channel complex (GO:0005892); acetylcholine-gated monoatomic cation-selective channel activity (GO:0022848); acetylcholine binding (GO:0042166); response to acetylcholine (GO:1905144)